Organisms with evidence: Prunella vulgaris, Saccharomyces cerevisiae, Tapinella panuoides, Pseudomonas aeruginosa, Arabidopsis thaliana, Homo sapiens, Rattus norvegicus, Escherichia coli str. K-12 substr. MG1655, Bacillus subtilis, Suillus grevillei
Source: MetaCyc
The source copy stores no step order; order and directions below are inferred from shared metabolites.

Reactions in order:
1. L-tyrosine + 2-oxoglutarate <=> 3-(4-hydroxyphenyl)pyruvate + L-glutamate (EC 2.6.1.1, 2.6.1.57, 2.6.1.5, 2.6.1.27)
   enzyme: tyrosine aminotransferase [Prunella vulgaris], encoded by tat (A0A0U1ZFM1); cofactors: pyridoxal 5'-phosphate; located in cytosol
   enzyme: L-tyrosine transaminase, gene not recorded; activated by pyridoxal 5'-phosphate
   enzyme: L-tyrosine:2-oxoglutarate aminotransferase [Saccharomyces cerevisiae], encoded by ARO8 (YGL202W); cofactors: pyridoxal 5'-phosphate
   enzyme: L-tyrosine:2-oxoglutarate aminotransferase [Tapinella panuoides], encoded by atrD (B7STY2)
   enzyme: tyrosine aminotransferase [Pseudomonas aeruginosa], encoded by phhC (PA0870)
   enzyme: L-tyrosine:2-oxoglutarate aminotransferase [Saccharomyces cerevisiae], encoded by ARO9 (YHR137W)
   enzyme: L-tyrosine:2-oxoglutarate aminotransferase [Arabidopsis thaliana], encoded by TAA1 (At1g70560); located in cytoplasm
   enzyme: tyrosine aminotransferase, gene not recorded (protein subunit TAT 2); inhibited by α-aminooxy-β-phenylpropionate, (R)-3-(3,4-dihydroxyphenyl)lactate, carboxymethoxylamine
   enzyme: tyrosine aminotransferase [Homo sapiens], encoded by TAT (P17735); cofactors: pyridoxal 5'-phosphate
   enzyme: tyrosine aminotransferase [Rattus norvegicus], encoded by Tat (P04694); cofactors: pyridoxal 5'-phosphate
   enzyme: tyrosine aminotransferase [Escherichia coli], encoded by aspC (b0928); located in cytosol
   enzyme: tyrosine aminotransferase [Escherichia coli], encoded by tyrB (b4054); cofactors: pyridoxal 5'-phosphate; inhibited by 3-methyl-2-oxobutanoate, L-leucine, L-tyrosine; located in cytosol
   enzyme: tyrosine aminotransferase, gene not recorded (protein subunits of TAT1); inhibited by (R)-3-(3,4-dihydroxyphenyl)lactate, α-aminooxy-β-phenylpropionate, carboxymethoxylamine
   enzyme: tyrosine aminotransferase [Bacillus subtilis], encoded by aroJ
2. 2 3-(4-hydroxyphenyl)pyruvate + 2 ATP => atromentin + 2 AMP + 2 diphosphate
   enzyme: atromentin synthetase [Suillus grevillei], encoded by greA (I6NXV7)
   enzyme: atromentin synthetase [Tapinella panuoides], encoded by atrA (B7STY1)

Genes (13): tat, ARO8, atrD, phhC, ARO9, TAA1, TAT, Tat, aspC, tyrB, aroJ, greA, atrA

Pathway name: atromentin biosynthesis

Identifier: PWY-7518
Pathway class: Quinone Secondary Metabolite Biosynthesis
Expected taxonomic range: Basidiomycota; Fungi
